Tryptophan metabolic pathway
Impact of intraamniotic inflammation on tryptophan metabolism in the placenta-fetal brain axis in rats. Cilia Abad, et al. Reproduction. 2025 Apr 18;169(5). PMC12023346, F1

Tryptophan metabolic pathway. TRP is metabolized by two main pathways: the serotonin pathway and the kynurenine pathway. The main catabolic pathways of TRP are shown with the enzyme metabolizing the corresponding catabolites. TPH, tryptophan hydroxylase; DDC, tryptophan decarboxylase; AANAT, aralkylamine N-acetyltransferase; ASMT, N-acetylserotonin O-methyltransferase; MAO, monoamine oxidase; IDO, indoleamine 2,3-dioxygenase; AFMID, arylformamidase; KAT, kynurenine amino transferase; KMO, kynurenine 3-monooxygenase; KYNU, kynureninase; HAAO, 3-hydroxyanthranilate 3,4-dioxygenase; QPRT, quinolinate phosphoribosyltransferase

Candidate Homo sapiens genes, from OCR of the figure and alias matching: DDC, AANAT, ASMT, AFMID, KMO, KYNU, HAAO, QPRT
